Therapeutic development strategies for AD (The ‘PrPC axis’)
Alzheimer's Disease and Prion Protein. Jiayi Zhou, et al. Intractable Rare Dis Res. 2013 May;2(2):35-44. PMC4204584, F2

Therapeutic development strategies for AD (The ‘PrPC axis’). The green color portion of PrPC indicates the protective function of PrPC (left-hand side), and the red color portion of PrPC indicates PrPC as the receptor of Aβ oligomers (righthand side) to mediate the Aβ toxicity. The left-hand side of the figure indicates therapeutic strategies by enhancing the normal function of PrPC (enhancing the inhibitory effect on BACE1, which reduces Aβ production, and enhancing the α-cleavage, which increases production of the protective N1 fragment of PrPC). The right-hand side of the figure indicates therapeutic strategies by targeting the Aβ oligomer/PrPC-mediated toxic signaling pathway, which encompass measures to inhibit Aβ oligomerization, Aβ prion-like activity, interaction of Aβ oligomers with PrPC, Aβ oligomer/PrPC-mediated disinhibition of BACE1, intermediate mediators (such as caveolin-1 and NCAM), Fyn kinase, and prion-like activity of hyperphosphorylated Tau. (Abbreviations: Aβo: Aβ oligomers; N1: N1 fragment of PrPC; p-Tau: hyperphosphorylated Tau.)

Candidate Homo sapiens genes, from OCR of the figure and alias matching: MAPT, NCAM1, BACE1, FYN
